11-Hydroxyferruginol
KEGG compound C21796

Properties
* Formula: C20H30O2
* Exact mass: 302.2246
* Mol weight: 302.45

Reactions
* Ferruginol + [Reduced NADPH---hemoprotein reductase] + Oxygen <=> 11-Hydroxyferruginol + [Oxidized NADPH---hemoprotein reductase] + H2O (R11951, EC 1.14.14.60)
* 11-Hydroxyferruginol + 3 [Reduced NADPH---hemoprotein reductase] + 3 Oxygen <=> Carnosic acid + 3 [Oxidized NADPH---hemoprotein reductase] + 4 H2O (R11973, EC 1.14.14.61)
* 11-Hydroxyferruginol + [Reduced NADPH---hemoprotein reductase] + Oxygen <=> 11,20-Dihydroxyferruginol + [Oxidized NADPH---hemoprotein reductase] + H2O (R11987, EC 1.14.14.67)
* 11-Hydroxyferruginol + 2 [Reduced NADPH---hemoprotein reductase] + 2 Oxygen <=> 11-Hydroxysugiol + 2 [Oxidized NADPH---hemoprotein reductase] + 3 H2O (R11990, EC 1.14.14.65)

Pathways
* Diterpenoid biosynthesis (map00904)
* Biosynthesis of secondary metabolites (map01110)
